Gautam2020-Metabolic network of Thermotoga sp. Strain RQ7 (BioModels BIOMD0000001092): Terpenoid backbone biosynthesis
Organism: Thermotoga sp. RQ7
8 reactions and 6 genes.
The model assigns no subsystems; reactions are grouped by the KEGG pathway of their KEGG reaction, so a group may be only a fragment of its pathway.

1. 1-deoxy-D-xylulose 5-phosphate synthase (DXPS), EC 2.2.1.7
   Glyceraldehyde3_phosphate + H + Pyruvate -> CO2 + 1-deoxy-D-xylulose 5-phosphate  (cytosol)
   Genes: TRQ7_RS06140

2. 1-deoxy-D-xylulose reductoisomerase (DXPRIi), EC 1.1.1.267
   1-deoxy-D-xylulose 5-phosphate + H + NADPH <-> 2-C-methyl-D-erythritol 4-phosphate + NADP  (cytosol)
   Genes: TRQ7_RS00190

3. 2-C-methyl-D-erythritol 4-phosphate cytidylyltransferase (MEPCT), EC 2.7.7.60
   2-C-methyl-D-erythritol 4-phosphate + CTP + H -> 4-(cytidine 5'-diphospho)-2-C-methyl-D-erythritol + Diphosphate  (cytosol)
   Genes: TRQ7_RS07355

4. 4-(cytidine 5'-diphospho)-2-C-methyl-D-erythritol kinase (CDPMEK), EC 2.7.1.148
   4-(cytidine 5'-diphospho)-2-C-methyl-D-erythritol + ATP -> 2-phospho-4-(cytidine 5'-diphospho)-2-C-methyl-D-erythritol + ADP + H  (cytosol)
   Genes: TRQ7_RS07415

5. 2-C-methyl-D-erythritol 2,4-cyclodiphosphate synthase (MECDPS), EC 4.6.1.12
   2-phospho-4-(cytidine 5'-diphospho)-2-C-methyl-D-erythritol -> 2-C-methyl-D-erythritol 2,4-cyclodiphosphate + CMP  (cytosol)
   Genes: TRQ7_RS01465

6. Isopentenyl-diphosphate D-isomerase (IPDDI), EC 5.3.3.2
   Isopentenyl diphosphate <-> Dimethylallyl diphosphate  (cytosol)

7. Dimethylallyltranstransferase (DMATT), EC 2.5.1.1
   Dimethylallyl diphosphate + Isopentenyl diphosphate -> Geranyl diphosphate + Diphosphate  (cytosol)
   Genes: TRQ7_RS04095

8. Geranyltranstransferase (GRTT), EC 2.5.1.10
   Geranyl diphosphate + Isopentenyl diphosphate -> Farnesyl diphosphate + Diphosphate  (cytosol)
   Genes: TRQ7_RS04095

Genes: TRQ7_RS06140, TRQ7_RS00190, TRQ7_RS07355, TRQ7_RS07415, TRQ7_RS01465, TRQ7_RS04095